Steryl-sulfatase  (MIP05773p, Dmel\CG32191, UniProt C3KKB6)

Organism: not recorded

Reactions catalysed
Dehydroepiandrosterone sulfate + Water => Dehydroepiandrosterone + Sulfate